melatonin-MTNR1B
Signalling relations curated in SPIKE. Organism: Homo sapiens.

- Complex with members: melatonin, MTNR1B
- Downstream: melatonin-MTNR1B activates (+) MAPK3 [Luchetti 2009, PMID 18930812]
- Downstream: melatonin-MTNR1B activates (+) MAPK1 by dephosphorylation [Luchetti 2009, PMID 18930812]